Methylhistamines
Cavia porcellus, Comparative Toxicogenomics Database, MeSH D008761

Interactions in context:
- Methylhistamines binds to and results in increased activity of HRH3 protein (PMID 12706455)
